# small nucleolar RNA SNORD25
KEGG ortholog K14882
Symbol: SNORD25, U25, SNR56

Functional classification:
- KEGG Orthology (KO) > Brite Hierarchies > Protein families: genetic information processing > Ribosome biogenesis
- KEGG Orthology (KO) > Brite Hierarchies > RNA family > Non-coding RNAs
- Ribosome biogenesis > Related small nucleolar RNAs > Box C/D snoRNAs > SnoRNAs act as guides for 2'-O-ribose methylation
- Non-coding RNAs > Small nucleolar RNA

Genes in model organisms:
- Homo sapiens (human): SNORD25
- Mus musculus (house mouse): Gm25855
- Drosophila melanogaster (fruit fly): Dmel_CR32874
- Saccharomyces cerevisiae (budding yeast): SNR56
- Arabidopsis thaliana (thale cress): AT3G47342, AT5G00760, AT5G08860

References:
- Frey MR et al. The U22 host gene (UHG): chromosomal localization of UHG and distribution of U22 small nucleolar RNA. Histochem Cell Biol 108:365-70 (1997) PMID:9387929
- Esguerra J et al. Functional importance of individual rRNA 2'-O-ribose methylations revealed by high-resolution phenotyping. RNA 14:649-56 (2008) doi:10.1261/rna.845808
